Drug: Flupirtine (INN)
KEGG drug D07978

Properties:
* Formula: C15H17FN4O2
* Exact mass: 304.1336
* Mol weight: 304.32

Efficacy:
* Analgesic, Antipyretic

Classification:
* Anatomical Therapeutic Chemical (ATC) classification > N NERVOUS SYSTEM > N02 ANALGESICS > N02B OTHER ANALGESICS AND ANTIPYRETICS > N02BG Other analgesics and antipyretics > N02BG07 Flupirtine

Comment:
* nonopioid analgesic agent
* ATC code: N02BG07
* Chemical structure group: DG00831

Cross-references:
* CAS: 56995-20-1
* PubChem: 96024673
* LigandBox: D07978
* NIKKAJI: J11.728E
